CellML model, repository ModelEngineering/ExplorerSB: Modelling the Evolution of Immunological Memory

Publication: PMID 13678598

This model runs in Open Cell but due to the timescale being in days it is not able to be easily graphed in COR. The model can produce output that matches figure 2A in the published paper. The units have been checked and they balance.
ABSTRACT: Memory is a central characteristic of immune responses. It is defined as an elevated number of specific immune cells that remain after resolution of infection and can protect the host against reinfection. The evolution of immunological memory is subject to debate. The advantages of memory discussed so far include protection from reinfection, control of chronic infection, and the transfer of immune function to the next generation. Mathematical models are used to identify a new force that can drive the evolution of immunological memory: the duration of memory can regulate the degree of competition between different pathogens. While a long duration of memory provides lasting protection against reinfection, it may also allow an inferior pathogen species to persist. This can be detrimental for the host if the inferior pathogen is more virulent. On the other hand, a shorter duration of memory ensures that an inferior pathogen species is excluded. This can be beneficial for the host if the inferior pathogen is more virulent. Thus, while in the absence of pathogen diversity memory is always expected to evolve to a long duration, under specific circumstances, memory can evolve toward shorter durations in the presence of pathogen diversity.
The original paper reference is cited below:
Evolution of Immunological Memory and the Regulation of Competition between Pathogens, Dominik Wodarz, 2003, Current Biology, 13, 1648-1652. PubMed ID: 13678598

Component S
  values: S = 100, r = 0.5 first order rate constant, epsilon = 0.1
  P = P_1 + P_2
  H = S + I_1 + R_1 + I_2 + R_2 + I_12 + I_21 + R_12
  d(S)/dtime = r * H / (epsilon * H + 1) - d * S - beta_1 * S * P_1 - beta_2 * S * P_2 + g * (R_1 + R_2 + R_12)
Component I1
  values: I_1 = 0
  d(I_1)/dtime = beta_1 * S * P_1 - a_1 * I_1 - alpha_1 * I_1
Component I2
  values: I_2 = 0
  d(I_2)/dtime = beta_2 * S * P_2 - a_2 * I_2 - alpha_2 * I_2
Component I12
  values: I_12 = 0
  d(I_12)/dtime = beta_2 * R_1 * P_2 - a_2 * I_12 - alpha_2 * I_12
Component I21
  values: I_21 = 0
  d(I_21)/dtime = beta_1 * R_2 * P_1 - a_1 * I_21 - alpha_1 * I_21
Component R1
  values: R_1 = 0
  d(R_1)/dtime = alpha_1 * I_1 - d * R_1 - g * R_1 - beta_2 * R_1 * P_2
Component R2
  values: R_2 = 0
  d(R_2)/dtime = alpha_2 * I_2 - d * R_2 - g * R_2 - beta_1 * R_2 * P_1
Component R12
  values: R_12 = 0
  d(R_12)/dtime = alpha_2 * I_12 + alpha_1 * I_21 - d * R_12 - g * R_12
Component P1
  values: P_1 = 1, k_1 = 1 first order rate constant
  d(P_1)/dtime = k_1 * (I_1 + I_21) - u * P_1
  log_P1 = log10(P_1)
Component P2
  values: P_2 = 1, k_2 = 1 first order rate constant
  d(P_2)/dtime = k_2 * (I_2 + I_12) - u * P_2
  log_P2 = log10(P_2)
Component memory_duration
  values: g = 0.01 first order rate constant
  G = 1 / g
Component kinetic_parameters
  values: beta_1 = 1 first order rate constant, alpha_1 = 0.1 first order rate constant, beta_2 = 1 first order rate constant, alpha_2 = 0.1 first order rate constant, a_1 = 0.03 first order rate constant, a_2 = 1 first order rate constant, d = 0.01 first order rate constant, u = 0.5 first order rate constant